EC 3.2.1.1: alpha-amylase (BRENDA) (part 11 of 48)

Substrates and products (continued):
- starch + H2O -> maltose + maltotriose + maltotetraose (preferred substrate); Tribolium castaneum [Channale 2016]
- starch + H2O -> maltotriose + ? (AmyD produces mainly maltotriose); Aspergillus niger [van der Kaaij 2007]
- starch + H2O -> maltotriose + glucose + maltose + maltotetraose (pH 4, 55°C, various starches are tested: soluble potato starch as reference 100% relative activity, gelatinized amylose: 74%, potato native starch: 0.2%, potato gelatinized starch: 106%, maize native starch: 0.8%, maize gelatinized starch: 53%, rice native starch: 0.5%, and rice gelatinized starch: 52%; product: identified by thin-layer-chromatography, maltotriose represents 70% of the end products, only traces of glucose, small amounts of maltose and maltotetraose); Sclerotinia sclerotiorum [Ben Abdelmalek-Khedher 2008]
- starch + H2O -> maltotriose + maltohexaose + maltoheptaose + maltose (soluble starch; product: maltotriose and maltohexaose are major products, maltoheptaose and maltose are intermediate products); Bacillus sp. (in: Bacteria) [Hagihara 2001]
- starch + H2O -> maltotriose + maltotetraose (alpha-amylase activity, preferred substrate; product: main products); Pyrococcus furiosus [Yang 2004]
- starch + H2O -> maltotriose + maltotetraose + maltopentaose; Mycothermus thermophilus [Aquino 2003b]
- starch + H2O -> maltotriose + maltotetraose + maltopentaose (potato starch); Mycothermus thermophilus [Aquino 2003a]
- starch + H2O -> oligosaccharides (insoluble blue starch, preferred substrate of mutant enzyme Y105A); Hordeum vulgare [Bak-Jensen 2004]
- starch + H2O => malto-oligosaccharides (soluble starch); Bacillus licheniformis [Bravo Rodriguez 2006]
- starch + H2O soluble starch; products: malto-oligosaccharides; Bacillus sp. (in: Bacteria) [Bernhardsdotter 2005]
- starch + methanol -> methylglucoside + alpha-D-glucose (product: methylglucoside: wild-type ca. 7.5 mg/ml, mutant H222Q ca. 13 mg/ml, mutant H222E ca. 11 mg/ml, mutant H222D ca. 11 mg/mk, identified and analyzed by thin-layer-chromatography and HPLC); Thermotoga maritima MSB8 [Damian-Almazo 2008]
- sweet potato raw starch + H2O -> ?; Geobacillus sp. 4j [Jiang 2015]
- sweet potato starch + H2O -> maltose + maltotriose (109.1% activity compared to soluble starch); Thermomyces dupontii [Wang 2019]
- wheat flour + H2O 53.0% activity compared to soluble starch; products: SH3; Exiguobacterium sp. [Emampour 2015]
- wheat raw starch + H2O -> ?; Geobacillus sp. 4j [Jiang 2015]
- wheat starch + H2O -> ?; uncultured bacterium [Peng 2018]
- wheat starch + H2O -> ? (56.5% relative enzyme activity compared to reaction with soluble starch as substrate, pH 5.0, 50°C); Bacillus amyloliquefaciens [Gangadharan 2009]
- wheat starch + H2O -> ? (60% activity compared to soluble starch); Aspergillus oryzae [Bhanja Dey 2015]
- wheat starch + H2O -> maltohexaose + maltopentaose + maltotriose (78% activity compared to potato starch; product: major end-products of starch hydrolysis); Bacillus mojavensis [Hmidet 2010]
- wheat starch + H2O -> maltose + maltotriose (92.0% activity compared to soluble starch); Thermomyces dupontii [Wang 2019]

Metals and ions:
- BH072 alpha-amylase is a Ca2+-independent enzyme; Bacillus amyloliquefaciens [Du 2018]
- Ca2+-independent; Geobacillus thermoleovorans [Rao 2009]
- Li+ has negligible effect on activity; Citrus sinensis [Mohamed 2010]
- Li+, Na+, K+, Co2+, Cu2+, Mg2+, Zn2+, and Fe3+ have no stimulatory effect on activity; Anabaena sp. [Reyes-Sosa 2010]
- Ni2+ and Ca2+ do not stimulate the activity of AmyB; Thermotoga neapolitana [Park 2010]
- activity is not stimulated by the presence of Ca2+, Fe2+, Ba2+, K+, and Mn2+; Bacillus mojavensis [Hmidet 2010]
- additional provision of Cl- (up to 30 mM NaCl) in the reaction mixture does not affect significantly the activity of alpha-amylases; Sitophilus zeamais [Lopes 2010]
- alpha-amylase I is no affected by NaNO3, BaCl2, and MgCl2; Heterorhabditis bacteriophora [Mohamed 2004]
- alpha-amylase requires metal ions for activity and structural stability; Alphitobius diaperinus [Cruz 2018]
- calcium ions show neither inhibitory nor potentiating activity on alpha-amylase activity, alpha-amylase extracted from marine Streptomyces strain A3 is mainly calcium independent; Streptomyces coelicolor A3 [Homaei 2016]
- does not require Ca2+; Pyrococcus furiosus, Pyrococcus woesei [Prakash 2010]
- does not require Ca2+ for its stability or activity; Geobacillus thermoleovorans [Uma Maheswar Rao 2008]
- isozyme Amy3 is a chloride-independent alpha-amylase; Ephestia kuehniella [Pytelkova 2009]
- no activation by Ca2+ or other divalent cations; Bacillus sp. (in: Bacteria) [Kubrak 2010]
- no effect by 1 mM EGTA; Lipomyces starkeyi [Kang 2004]
- no effect by 5 mM Ni2+; Trichoderma pseudokoningii [Abdulaal 2018]
- no effect by Mg2+ at 5 mM; Microbacterium foliorum [Roohi 2018]
- no effect on isozymes by Ca2+; Meretrix lusoria [Tsao 2004]
- no or poor effects by Mg2+, K+, and Zn2+ at 1-10 mM; Bacillus sp. dsh19-1 [Dou 2018]
- no quantitative change in the activity even at high concentrations of acrylamide, 0.05 to 0.6 mM. The addition of CsCl decreases the fluorescence quenching with no influence on enzyme activity; Geobacillus thermoleovorans [Uma Maheswar Rao 2008]
- no requirement for Ca2+; Thermococcus sp., Aspergillus oryzae [Wang 2008, Siddiqui 2010]
- no stimulation by Ca2+, no or poor effect on activity by Mn2+, Fe2+, and K+; Bacillus mojavensis [Hmidet 2010]
- not activated by several metal ions tested, including Ca2+ up to 10 mM; Mycothermus thermophilus [Aquino 2003b]
- not affected by Mg2+ and Cu2+; Carthamus tinctorius [Ben Elarbi 2009]
- not stimulated by Na+; Geobacillus sp. [Mollania 2010]
- poor effects by 1 mM of K+ and Na+; Paenibacillus sp. SSG-1 [Xu 2018]
- poor effects by Mg2+, Na+, Ni2+, Zn2+, Cu2+, Fe2+, and Ba2+; Aspergillus oryzae [Abdullah 2015]
- the activity of the purified enzyme is Ca2+-independent; Geobacillus sp. K1C [Sudan 2018]
- the enzyme does not require Ca2+ for activity; Pyrococcus furiosus [Dong 1997]
- the enzyme is Ca2+-independent; Bacillus sp. (in: Bacteria), Geobacillus sp. 4j [Asoodeh 2010, Jiang 2016]
- the enzyme is not affected by Mn2+ at 1-100 mM; Mytilus galloprovincialis [Lombrana 2005]
- the enzyme is poorly affected by Ca2+, Mg2+, Li+, Cu2+, Ba2+, and Mn2+; Bacillus amyloliquefaciens [Demirkan 2005]
- the enzyme shows Ca2+-independency, no effect by Ca2+ at 1-5 mM. Poor effects by 1-5 mM of Na+, K+, and Mg2+; Bacillus licheniformis [Wu 2018]
- the enzyme shows no requirement for metals; Bacillus subtilis [Najafi 2005b]
- the recombinant chimeric mutant amylase activity is not significantly affected by EGTA, Ca2+, Na+, and K+. The enzymes are Ca2+-independent; Geobacillus thermoleovorans, Bacillus acidicola [Parashar 2016]
- when the enzyme is assayed in the presence of CaCl2 or EDTA at 5, 10, and 25 mM, neither increase nor decrease of activity is observed suggesting that Ca2+ is not required for the enzyme action, and EDTA is not inhibitory; Haloterrigena turkmenica [Santorelli 2016]
- Ag+ (0.5 mM, enhances activity); Thermoactinomyces sp. [Obi 1984]
- Ag+ (1 mM, pH 8.0, 24 h at 4°C, slight activation for Amy I and Amy II); Eisenia fetida [Ueda 2008]
- Ag2+ (activity inhibited); Bacillus subtilis [Cho 2007]
- Al3+ (1 mM, pH 8.0, 24 h at 4°C, 110% and 73% residual activity for Amy I and Amy II, respectively); Eisenia fetida [Ueda 2008]
- Al3+ (120% relative activity at 10 mM); Geobacillus sp. [Mollania 2010]
- Ba2+ (1 mM, 2.24fold activation); Geobacillus thermoleovorans [Uma Maheswar Rao 2007]
- Ba2+ (1 mM, pH 8.0, 24 h at 4°C, 104% and 95% residual activity for Amy I and Amy II, respectively); Eisenia fetida [Ueda 2008]
- Ba2+ (163% relative activity at 5 mM, at 80°C and pH 5.0); Geobacillus sp. [Dheeran 2010]
- Ba2+ (35% increase of activity at 2 mM); Citrus sinensis [Mohamed 2010]
- Ba2+ (5 mM, slight activation); Ruminobacter amylophilus [McWethy 1977]
- Ba2+ (activates); Zabrotes subfasciatus [Pelegrini 2006]
- Ba2+ (activates 38% at 5 mM); Tepidimonas fonticaldi [Allala 2019]
- Ba2+ (activates 7.4% at 1 mM); Paenibacillus sp. SSG-1 [Xu 2018]
- Ba2+ (activation); Thermomyces lanuginosus [Petrova 2000]
- Ba2+ (measured activity about 8090%); Bacillus subtilis [Cho 2007]
- Ba2+ (stimulates); Brevibacillus brevis [Tsvetkov 1989]
- Ba2+ (the activity is increased by approximately 15% by 1 mM Ba2+); Bacillus sp. (in: Bacteria) [Asoodeh 2010]
- Ca2+; Bacillus subtilis, Bacillus sp. (in: Bacteria), Hordeum vulgare, Homo sapiens, Sus scrofa, Bacillus licheniformis, Bacillus amyloliquefaciens, Aspergillus oryzae, Acanthoscelides obtectus [Kindle 1983, Juge 2006, Yoon 2005, Franco 2005]
- Ca2+ (1 Ca2+ bound per enzyme molecule); Bacillus amyloliquefaciens [Demirkan 2005]
- Ca2+ (1 mM, 1.35fold activation of wild-type enzyme, 1.24fold activation of mutant enzyme L134R/S320A); Bacillus subtilis [Liu 2008a]
- Ca2+ (1 mM, 37°C, 30 min, pH 6.5, 148% relative activity); Streptomyces gulbargensis [Syed 2009]
- Ca2+ (1 mM, increases activity by 20%); Thermotoga petrophila [Hameed 2017]
- Ca2+ (1 mM, pH 8.0, 24 h at 4°C, 105% and 106% residual activity for Amy I and Amy II, respectively); Eisenia fetida [Ueda 2008]
- Ca2+ (10 mM, 1.35fold activation); Hyphopichia burtonii [Takeuchi 2006]
- Ca2+ (10 mM, 1.4fold activation); Halorubrum xinjiangense [Moshfegh 2013]
- Ca2+ (10 mM, increase of activity to 140%); Halorubrum xinjiangense [Moshfegh 2013]
- Ca2+ (128% activity at 10 mM); Carthamus tinctorius [Ben Elarbi 2009]
- Ca2+ (16% activation at 1 mM, although Ca2+ is a good stabilizer it cannot activate the enzyme significantly, Ca2+ shows 41% inhibition of the enzyme at 10 mM); Aspergillus oryzae [Bhanja Dey 2015]
- Ca2+ (180% relative activity at 5 mM, at 80°C and pH 5.0); Geobacillus sp. [Dheeran 2010]
- Ca2+ (197% relative activity at 20 mM Ca2+ for salivary gland alpha-amylase); Glyphodes pyloalis [Yezdani 2010]
- Ca2+ (2 ions per enzyme molecule); Bacteroides thetaiotaomicron [Koropatkin 2010]
- Ca2+ (2 mM, 127% of initial activity); uncultured organism [Vester 2015]
- Ca2+ (2 mM, about 1.2fold activation); Fusicoccum sp. [Champreda 2007]
- Ca2+ (2-mercaptoethanol interfers with activation by Ca2+, glutathione enhances it); Callosobruchus chinensis [Podoler 1971]
- Ca2+ (200% relative activity at 10 mM); Geobacillus sp. [Mollania 2010]
- Ca2+ (40 mM calcium acetate, enhances activity of membrane-bound enzyme to 268% of control); Bacillus subtilis [Maentsaelae 1979]
- Ca2+ (5 mM, about 70% activation); Ruminobacter amylophilus [McWethy 1977]
- Ca2+ (5 mM, required for activation); Rattus norvegicus [Reddy 1987]
- Ca2+ (95% loss of activity after removal of Ca2+ by EDTA, addition of Ca2+ results in the recovery of 12% of the original activity, alpha-amylase III); Oryza sativa [Chiba 1991]
- Ca2+ (AMY1 shows the highest activity at 5 mM calcium concentration and maintains its activity at a broad range from 0.1 to 10 mM of calcium ion. AMY2 shows the highest acitivity at 15-20 mM of calcium, compared with the lowest 20% of activity at 0.1 mM of calcium concentration, 37°C, substrate insoluble blue starch. There is no significant difference in hydrolyzing activity on the soluble starch substrate between AMY1 and AMY2, with the increase of calcium concentration. The increase in calcium up to 50 mM causes the decrease by 0-30% in the activity of both AMYs); Hordeum vulgare [Yuk 2008]
- Ca2+ (Bacillus subtilis alpha-amylase requires roughly 4times more calcium for full activity than other alpha-amylases of nonbacterial nature); Bacillus subtilis [Prakash 2010]
- Ca2+ (Ca2+ at 10 mM has only a slightly stimulating effect, the enzyme is Ca2+-independent); Geobacillus sp. 4j [Jiang 2015]
- Ca2+ (Ca2+ ions have effects on the structure and thermal propeties of alpha-amylase (AGXA) from thermophilic Anoxybacillus sp. strain GXS-BL. With calcium ions, the values of Topt, T50, t1/2, Tm and DELTAH in enzyme AGXA are significantly higher than those of enzyme AGXA without calcium ions, showing calcium ions have stabilizing effects on alpha-amylase structure with the increased temperature. Four Ca2+ ions (Ca1-4)are bound to the model structure. Ca1 is in the region between domain A and domain B, coordinated by the N139, D182, H217, and E173 residues and three water molecules. Ca2 and Ca3 are both located in domain A, with Ca2 coordinated by the N44, N46, N49, D50, G63, and D65 residues and a water molecule, and Ca3 coordinated by the N92, E109, and E110 residues and three water molecules. Ca4 is in the region between domain A and domain C, coordinated by the E400 residue and five water molecules); Anoxybacillus sp. GXS-BL [Liao 2019]
- Ca2+ (activates); Zabrotes subfasciatus, Vibrio sp., Anoxybacillus sp. AH1, Aspergillus oryzae [Pelegrini 2006, Najafi 2005a, Acer 2016, Abdullah 2015]
- Ca2+ (activates 28.2% at 1 mM); Paenibacillus sp. SSG-1 [Xu 2018]
- Ca2+ (activates 52% at 5 mM); Trichoderma pseudokoningii [Abdulaal 2018]
- Ca2+ (activates 55% at 5 mM); Tepidimonas fonticaldi [Allala 2019]
- Ca2+ (activates 9% at 1 mM, 59% at 10 mM); Bacillus sp. dsh19-1 [Dou 2018]
- Ca2+ (activates slightly at 1-5 mM); Aspergillus flavus [Karim 2018]
- Ca2+ (activates, activity profile); Mytilus galloprovincialis [Lombrana 2005]
- Ca2+ (activation); Thermomyces lanuginosus [Petrova 2000]
- Ca2+ (activity not significantly enhanced in presence of 1 mM CaCl2); Bacillus subtilis [Cho 2007]
- Ca2+ (calcium stabilizes the conformation of alpha-amylase and also involved in substrate binding, but inhibits enzyme activity); Glycine max [Kumari 2010]
- Ca2+ (calcium-dependent alpha-amylase, maximum activity at 2.5 mM CaCl2); Anabaena sp. [Reyes-Sosa 2010]
- Ca2+ (catalytic and/or structure-stabilizing Ca2+ ions are tightly bound to the enzyme); Bacillus sp. (in: Bacteria) [Ikawa 1998]
- Ca2+ (contains one gatom of Ca2+ per mol of enzyme); Geobacillus stearothermophilus [Ogasahara 1970]
- Ca2+ (enhances the enzyme activity with 5 mM Ca2+, 120% relative activity, and with 10 mM 96% relative activity, pH 5.0, 50°C); Bacillus amyloliquefaciens [Gangadharan 2009]
- Ca2+ (highly activating at 5 mM); Microbacterium foliorum [Roohi 2018]
- Ca2+ (in the crystal structure, one bound calcium ion is found, coordinated to the side chains of Asn100 and Asp167, the main-chains of Arg158 and His201, and three water molecules); Oryzias latipes [Mizutani 2012]
- Ca2+ (in the presence of calcium, the affinity of the enzymes (wild type and mutants) toward starch is increased, the thermostability of the wild type and A53S mutant is calcium dependent at different temperatures, in the presence of 2 mM CaCl2 at 60°C, the percentage of residual activity in both the wild type and A53S mutant changes after 30 min of incubation); Priestia megaterium [Ghollasi 2010]
- Ca2+ (increases the thermostability of the enzyme, five Ca2+ ions per enzyme molecule); Bacillus licheniformis [Duy 2005]
- Ca2+ (increases the thermostability of the enzyme, four Ca2+ ions per enzyme molecule); Bacillus amyloliquefaciens [Duy 2005]
- Ca2+ (increases the thermostability of the enzyme, one Ca2+ ion per enzyme molecule); Sus scrofa [Duy 2005]
- Ca2+ (increases the thermostability of the enzyme, three Ca2+ ions per enzyme molecule); Bacillus subtilis [Duy 2005]
- Ca2+ (increases the thermostability of the enzyme, two Ca2+ ions per enzyme molecule); Aspergillus oryzae [Duy 2005]
- Ca2+ (no effect on enzyme activity by Ca2+, but structural stabilization of the protein molecule by calcium ions); Lactococcus lactis [Wasko 2010]

References:
[Tsvetkov 1989] Tsvetkov, V.T.; Emanuilova, E.I. Purification and properties of heat stable alpha-amylase from Bacillus brevis (1989), Appl. Microbiol. Biotechnol., 31, 246-248.
[Reddy 1987] Reddy, M.K.; Heda, G.D.; Reddy, J.K. Purification and characterization of alpha-amylase from rat pancreatic acinar carcinoma. Comparison with pancreatic alpha-amylase (1987), Biochem. J., 242, 681-687.
[Obi 1984] Obi, S.K.C.; Odibo, F.J.C. Some properties of a highly thermostable alpha-amylase from a Thermoactibomyces sp. (1984), Can. J. Microbiol., 30, 780-785.
[Kindle 1983] Kindle, K.L. Characterization and production of thermostable alpha-amylase (1983), Appl. Biochem. Biotechnol., 8, 153-170.
[Maentsaelae 1979] Maentsaelae, P.; Zalkin, H. Membrane-bound and soluble extracellular alpha-amylase from Bacillus subtilis (1979), J. Biol. Chem., 254, 8540-8547.
[McWethy 1977] McWethy, S.J.; Hartman, P.A. Purification and some properties of an extracellular alpha-amylase from Bacteroides amylophilus (1977), J. Bacteriol., 129, 1537-1544.
[Podoler 1971] Podoler, H.; Applebaum, S.W. The alpha-amylase of the beetle Callosobruchus chinensis. Properties (1971), Biochem. J., 121, 321-325.
[Ogasahara 1970] Ogasahara, K.; Imanishi, A.; Isemura, T. Studies on thermophilic alpha-amylase from Bacillus stearothermophilus. I. Some general and physico-chemical properties of thermophilic alpha-amylase (1970), J. Biochem., 67, 65-75.
[Chiba 1991] Chiba, Y.; Nieda, Y.; Nakayima, T.; Ichishima, E. Unique enzymatic properties of alpha-amylase-III from suspension-cultured rice cells (1991), Agric. Biol. Chem., 55, 901-902.
[Ikawa 1998] Ikawa, K.; Araki, H.; Tsujino, Y.; Hayashi, Y.; Igarashi, K.; Hatada, Y.; Hagihara, H.; Ozawa, T.; Ozaki, K.; Kobayashi, T.; Ito, S. Hyperexpression of the gene for a Bacillus alpha-amylase in Bacillus subtilis cells: enzymatic properties and crystallization of the recombinant enzyme (1998), Biosci. Biotechnol. Biochem., 62, 1720-1725.
[Hagihara 2001] Hagihara, H.; Igarashi, K.; Hayashi, Y.; Endo, K.; Ikawa-Kitayama, K.; Ozaki, K.; Kawai, S.; Ito, S. Novel alpha-amylase that is highly resistant to chelating reagents and chemical oxidants from the alkaliphilic Bacillus isolate KSM-K38 (2001), Appl. Environ. Microbiol., 67, 1744-1750.
[Aquino 2003a] Aquino, A.C.; Jorge, J.A.; Terenzi, H.F.; Polizeli, M.L. Studies on a thermostable alpha-amylase from the thermophilic fungus Scytalidium thermophilum (2003), Appl. Microbiol. Biotechnol., 61, 323-328.
[Petrova 2000] Petrova, S.D.; Ilieva, S.Z.; Bakalova, N.G.; Atev, A.P.; Bhat, M.K.; Kolev, D.N. Production and characterization of extracellular alpha-amylases from the thermophilic fungus Thermomyces lanuginosus (wild and mutant strains) (2000), Biotechnol. Lett., 22, 1619-1624.
[Yang 2004] Yang, S.J.; Lee, H.S.; Park, C.S.; Kim, Y.R.; Moon, T.W.; Park, K.H. Enzymatic analysis of an amylolytic enzyme from the hyperthermophilic archaeon Pyrococcus furiosus reveals its novel catalytic properties as both an alpha-amylase and a cyclodextrin-hydrolyzing enzyme (2004), Appl. Environ. Microbiol., 70, 5988-5995.
[Pelegrini 2006] Pelegrini, P.B.; Murad, A.M.; Grossi-de-Sa, M.F.; Mello, L.V.; Romeiro, L.A.; Noronha, E.F.; Caldas, R.A.; Franco, O.L. Structure and enzyme properties of Zabrotes subfasciatus alpha-amylase (2006), Arch. Insect Biochem. Physiol., 61, 77-86.
[Juge 2006] Juge, N.; Nohr, J.; Le Gal-Coeffet, M.F.; Kramhoft, B.; Furniss, C.S.; Planchot, V.; Archer, D.B.; Williamson, G.; Svensson, B. The activity of barley alpha-amylase on starch granules is enhanced by fusion of a starch binding domain from Aspergillus niger glucoamylase (2006), Biochim. Biophys. Acta, 1764, 275-284.
[Bravo Rodriguez 2006] Bravo Rodriguez, V.; Jurado Alameda, E.; Martinez Gallegos, J.F.; Reyes Requena, A.; Garcia Lopez, A.I. Enzymatic hydrolysis of soluble starch with an alpha-amylase from Bacillus licheniformis (2006), Biotechnol. Prog., 22, 718-722.
[Mohamed 2004] Mohamed, M.A. Purification and characterization of alpha-amylase from the infective juveniles of the nematode Heterorhabditis bacteriophora (2004), Comp. Biochem. Physiol. B, 139, 1-9.
[Lombrana 2005] Lombrana, M.; Suarez, P.; San Juan, F. Two forms of alpha-amylase in mantle tissue of Mytilus galloprovincialis: purification and molecular properties of form II (2005), Comp. Biochem. Physiol. B, 142, 56-66.
[Najafi 2005a] Najafi, M.F.; Kembhavi, A. One step purification and characterization of an extracellular alpha-amylase from marine Vibrio sp. (2005), Enzyme Microb. Technol., 36, 535-539.
[Yoon 2005] Yoon, S.; Robyt, J.F. Activation and stabilization of 10 starch-degrading enzymes by Triton X-100, polyethylene glycols, and polyvinyl alcohols (2005), Enzyme Microb. Technol., 37, 556-562.
[Kang 2004] Kang, H.K.; Lee, J.H.; Kim, D.; Day, D.F.; Robyt, J.F.; Park, K.H.; Moon, T.W. Cloning and expression of Lipomyces starkeyi alpha-amylase in Escherichia coli and determination of some of its properties (2004), FEMS Microbiol. Lett., 233, 53-64.
[Tsao 2004] Tsao, C.; Hsu, Y.; Chao, L.; Jiang, S. Purification and characterization of three amylases from viscera of hard clam Meretrix lusoria (2004), Fish. Sci., 70, 174-182.
[Franco 2005] Franco, O.L.; Melo, F.R.; Mendes, P.A.; Paes, N.S.; Yokoyama, M.; Coutinho, M.V.; Bloch, C.; Grossi-de-Sa, M.F. Characterization of two Acanthoscelides obtectus alpha-amylases and their inactivation by wheat inhibitors (2005), J. Agric. Food Chem., 53, 1585-1590.
[Bak-Jensen 2004] Bak-Jensen, K.S.; Andre, G.; Gottschalk, T.E.; Paes, G.; Tran, V.; Svensson, B. Tyrosine 105 and threonine 212 at outermost substrate binding subsites -6 and +4 control substrate specificity, oligosaccharide cleavage patterns, and multiple binding modes of barley alpha-amylase 1 (2004), J. Biol. Chem., 279, 10093-10102.
[Duy 2005] Duy, C.; Fitter, J. Thermostability of irreversible unfolding alpha-amylases analyzed by unfolding kinetics (2005), J. Biol. Chem., 280, 37360-37365.
[Bernhardsdotter 2005] Bernhardsdotter, E.C.; Ng, J.D.; Garriott, O.K.; Pusey, M.L. Enzymic properties of an alkaline chelator-resistant alpha-amylase from an alkaliphilic Bacillus sp. isolate L1711 (2005), Process Biochem., 40, 2401-2408.
[Demirkan 2005] Demirkan, E.S.; Mikami, B.; Adachi, M.; Higasa, T.; Utsumi, S. alpha-Amylase from B. amyloliquefaciens: purification, characterization, raw starch degradation and expression in E. coli (2005), Process Biochem., 40, 2629-2636.
[Najafi 2005b] Najafi, M.F.; Deobagkar, D.; Deobagkar, D. Purification and characterization of an extracellular alpha-amylase from Bacillus subtilis AX20 (2005), Protein Expr. Purif., 41, 349-354.
[Uma Maheswar Rao 2007] Uma Maheswar Rao, J.L.; Satyanarayana, T. Purification and characterization of a hyperthermostable and high maltogenic alpha-amylase of an extreme thermophile Geobacillus thermoleovorans (2007), Appl. Biochem. Biotechnol., 142, 179-193.
[Liu 2008a] Liu, Y.H.; Lu, F.P.; Li, Y.; Yin, X.B.; Wang, Y.; Gao, C. Characterisation of mutagenised acid-resistant alpha-amylase expressed in Bacillus subtilis WB600 (2008), Appl. Microbiol. Biotechnol., 78, 85-94.
[Takeuchi 2006] Takeuchi, A.; Shimizu-Ibuka, A.; Nishiyama, Y.; Mura, K.; Okada, S.; Tokue, C.; Arai, S. Purification and characterization of an alpha-amylase of Pichia burtonii isolated from the traditional starter "murcha" in Nepal (2006), Biosci. Biotechnol. Biochem., 70, 3019-3024.
[Champreda 2007] Champreda, V.; Kanokratana, P.; Sriprang, R.; Tanapongpipat, S.; Eurwilaichitr, L. Purification, biochemical characterization, and gene cloning of a new extracellular thermotolerant and glucose tolerant maltooligosaccharide-forming alpha-amylase from an endophytic ascomycete Fusicoccum sp. BCC4124 (2007), Biosci. Biotechnol. Biochem., 71, 2010-2020.
[Cho 2007] Cho, M.H.; Park, S.E.; Lee, M.H.; Ha, S.J.; Kim, H.Y.; Kim, M.J.; Lee, S.J.; Madsen, S.M.; Park, C.S. Extracellular secretion of a maltogenic amylase from Lactobacillus gasseri ATCC33323 in Lactococcus lactis MG1363 and its application on the production of branched maltooligosaccharides (2007), J. Microbiol. Biotechnol., 17, 1521-1526.
[van der Kaaij 2007] van der Kaaij, R.M.; Janecek, S.; van der Maarel, M.J.; Dijkhuizen, L. Phylogenetic and biochemical characterization of a novel cluster of intracellular fungal alpha-amylase enzymes (2007), Microbiology, 153, 4003-4015.
[Uma Maheswar Rao 2008] Uma Maheswar Rao, J.L.; Satyanarayana, T. Biophysical and biochemical characterization of a hyperthermostable and Ca2+ -independent alpha-amylase of an extreme thermophile Geobacillus thermoleovorans (2008), Appl. Biochem. Biotechnol., 150, 205-219.
[Gangadharan 2009] Gangadharan, D.; Nampoothiri, K.M.; Sivaramakrishnan, S.; Pandey, A. Biochemical characterization of raw-starch-digesting alpha amylase purified from Bacillus amyloliquefaciens (2009), Appl. Biochem. Biotechnol., 158, 653-662.
[Damian-Almazo 2008] Damian-Almazo, J.Y.; Moreno, A.; Lopez-Munguia, A.; Soberon, X.; Gonzalez-Munoz, F.; Saab-Rincon, G. Enhancement of the alcoholytic activity of alpha-amylase AmyA from Thermotoga maritima MSB8 (DSM 3109) by site-directed mutagenesis (2008), Appl. Environ. Microbiol., 74, 5168-5177.
[Wang 2008] Wang, S.; Lu, Z.; Lu, M.; Qin, S.; Liu, H.; Deng, X.; Lin, Q.; Chen, J. Identification of archaeon-producing hyperthermophilic alpha-amylase and characterization of the alpha-amylase (2008), Appl. Microbiol. Biotechnol., 80, 605-614.
[Ueda 2008] Ueda, M.; Asano, T.; Nakazawa, M.; Miyatake, K.; Inouye, K. Purification and characterization of novel raw-starch-digesting and cold-adapted alpha-amylases from Eisenia foetida (2008), Comp. Biochem. Physiol. B, 150, 125-130.
[Syed 2009] Syed, D.G.; Agasar, D.; Pandey, A. Production and partial purification of alpha-amylase from a novel isolate Streptomyces gulbargensis (2009), J. Ind. Microbiol. Biotechnol., 36, 189-194.
[Ben Abdelmalek-Khedher 2008] Ben Abdelmalek-Khedher, I.; Urdaci, M.C.; Limam, F.; Schmitter, J.M.; Marzouki, M.N.; Bressollier, P. Purification, characterization, and partial primary sequence of a major-maltotriose-producing alpha-amylase, ScAmy43, from Sclerotinia sclerotiorum (2008), J. Microbiol. Biotechnol., 18, 1555-1563.
[Yuk 2008] Yuk, J.B.; Choi, S.H.; Lee, T.H.; Jang, M.U.; Park, J.M.; Yi, A.R.; Svensson, B.; Kim, T.J. Effects of calcium ion concentration on starch hydrolysis of barley alpha-amylase isozymes (2008), J. Microbiol. Biotechnol., 18, 730-734.
[Rao 2009] Rao, J.L.; Satyanarayana, T. Hyperthermostable, Ca(2+)-independent, and high maltose-forming alpha-amylase production by an extreme thermophile Geobacillus thermoleovorans: Whole cell immobilization (2009), Appl. Biochem. Biotechnol., 159, 464-477.
[Mohamed 2010] Mohamed, S.A.; Drees, E.A.; El-Badry, M.O.; Fahmy, A.S. Biochemical properties of alpha-amylase from peel of Citrus sinensis cv. Abosora (2010), Appl. Biochem. Biotechnol., 160, 2054-2065.
[Prakash 2010] Prakash, O.; Jaiswal, N. alpha-Amylase: an ideal representative of thermostable enzymes (2010), Appl. Biochem. Biotechnol., 160, 2401-2414.
[Hmidet 2010] Hmidet, N.; Maalej, H.; Haddar, A.; Nasri, M. A Novel alpha-amylase from Bacillus mojavensis A21: Purification and biochemical characterization (2010), Appl. Biochem. Biotechnol., 162, 1018-1030.
[Ghollasi 2010] Ghollasi, M.; Khajeh, K.; Naderi-Manesh, H.; Ghasemi, A. Engineering of a Bacillus alpha-amylase with improved thermostability and calcium independency (2010), Appl. Biochem. Biotechnol., 162, 444-459.
[Reyes-Sosa 2010] Reyes-Sosa, F.M.; Molina-Heredia, F.P.; De la Rosa, M.A. A novel alpha-amylase from the cyanobacterium Nostoc sp. PCC 7119 (2010), Appl. Microbiol. Biotechnol., 86, 131-141.
[Dheeran 2010] Dheeran, P.; Kumar, S.; Jaiswal, Y.K.; Adhikari, D.K. Characterization of hyperthermostable alpha-amylase from Geobacillus sp. IIPTN (2010), Appl. Microbiol. Biotechnol., 86, 1857-1866.
[Park 2010] Park, K.M.; Jun, S.Y.; Choi, K.H.; Park, K.H.; Park, C.S.; Cha, J. Characterization of an exo-acting intracellular alpha-amylase from the hyperthermophilic bacterium Thermotoga neapolitana (2010), Appl. Microbiol. Biotechnol., 86, 555-566.
[Ben Elarbi 2009] Ben Elarbi, M.; Khemiri, H.; Jridi, T.; Ben Hamida, J. Purification and characterization of alpha-amylase from safflower (Carthamus tinctorius L.) germinating seeds (2009), C. R. Biol., 332, 426-432.
[Yezdani 2010] Yezdani, E.; Sendi, J.J.; Zibaee, A.; Ghadamyari, M. Enzymatic properties of alpha-amylase in the midgut and the salivary glands of mulberry moth, Glyphodes pyloalis Walker (Lepidoptera: Pyralidae) (2010), C. R. Biol., 333, 17-22.
[Pytelkova 2009] Pytelkova, J.; Hubert, J.; Lepsik, M.; Sobotnik, J.; Sindelka, R.; Krizkova, I.; Horn, M.; Mares, M. Digestive alpha-amylases of the flour moth Ephestia kuehniella--adaptation to alkaline environment and plant inhibitors (2009), FEBS J., 276, 3531-3546.
[Mollania 2010] Mollania, N.; Khajeh, K.; Hosseinkhani, S.; Dabirmanesh, B. Purification and characterization of a thermostable phytate resistant alpha-amylase from Geobacillus sp. LH8 (2010), Int. J. Biol. Macromol., 46, 27-36.
[Asoodeh 2010] Asoodeh, A.; Chamani, J.; Lagzian, M. A novel thermostable, acidophilic alpha-amylase from a new thermophilic Bacillus sp. Ferdowsicous isolated from Ferdows hot mineral spring in Iran: Purification and biochemical characterization (2010), Int. J. Biol. Macromol., 46, 289-297.
[Lopes 2010] Lopes, K.V.; Silva, L.B.; Reis, A.P.; Oliveira, M.G.; Guedes, R.N. Modified alpha-amylase activity among insecticide-resistant and -susceptible strains of the maize weevil, Sitophilus zeamais (2010), J. Insect Physiol., 56, 1050-1057.
[Kubrak 2010] Kubrak, O.I.; Storey, J.M.; Storey, K.B.; Lushchak, V.I. Production and properties of alpha-amylase from Bacillus sp. BKL20 (2010), Can. J. Microbiol., 56, 279-288.
[Wasko 2010] Wasko, A.; Polak-Berecka, M.; Targonski, Z. A new protein of alpha-amylase activity from Lactococcus lactis (2010), J. Microbiol. Biotechnol., 20, 1307-1313.
[Kumari 2010] Kumari, A.; Singh, V.K.; Fitter, J.; Polen, T.; Kayastha, A.M. Alpha-amylase from germinating soybean (Glycine max) seeds - purification, characterization and sequential similarity of conserved and catalytic amino acid residues (2010), Phytochemistry, 71, 1657-1666.
[Siddiqui 2010] Siddiqui, K.S.; Poljak, A.; De Francisci, D.; Guerriero, G.; Pilak, O.; Burg, D.; Raftery, M.J.; Parkin, D.M.; Trewhella, J.; Cavicchioli, R. A chemically modified alpha-amylase with a molten-globule state has entropically driven enhanced thermal stability (2010), Protein Eng. Des. Sel., 23, 769-780.
[Koropatkin 2010] Koropatkin, N.M.; Smith, T.J. SusG: a unique cell-membrane-associated alpha-amylase from a prominent human gut symbiont targets complex starch molecules (2010), Structure, 18, 200-215.
[Dong 1997] Dong, G.; Vieille, C.; Savchenko, A.; Zeikus, J. Cloning, sequencing, and expression of the gene encoding extracellular alpha-amylase from Pyrococcus furiosus and biochemical characterization of the recombinant enzyme (1997), Appl. Environ. Microbiol., 63, 3569-3576.
[Moshfegh 2013] Moshfegh, M.; Shahverdi, A.R.; Zarrini, G.; Faramarzi, M.A. Biochemical characterization of an extracellular polyextremophilic alpha-amylase from the halophilic archaeon Halorubrum xinjiangense (2013), Extremophiles, 17, 677-687.
[Vester 2015] Vester, J.; Glaring, M.; Stougaard, P. An exceptionally cold-adapted alpha-amylase from a metagenomic library of a cold and alkaline environment (2015), Appl. Microbiol. Biotechnol., 99, 717-727.
[Mizutani 2012] Mizutani, K.; Toyoda, M.; Otake, Y.; Yoshioka, S.; Takahashi, N.; Mikami, B. Structural and functional characterization of recombinant medaka fish alpha-amylase expressed in yeast Pichia pastoris (2012), Biochim. Biophys. Acta, 1824, 954-962.
[Aquino 2003b] Aquino, A.C.; Jorge, J.A.; Terenzi, H.F.; Polizeli, M.L. Studies on a thermostable alpha-amylase from the thermophilic fungus Scytalidium thermophilum (2003), Appl. Microbiol. Biotechnol., 61, 323-328 .
[Hameed 2017] Hameed, U.; Price, I.; Ikram-Ul-Ha, I.; Ke, A.; Wilson, D.; Mirza, O. Functional characterization and crystal structure of thermostable amylase from Thermotoga petrophila, reveals high thermostability and an unusual form of dimerization (2017), Biochim. Biophys. Acta, 1865, 1237-1245 .
[Karim 2018] Karim, K.M.R.; Husaini, A.; Sing, N.N.; Sinang, F.M.; Roslan, H.A.; Hussain, H. Purification of an alpha amylase from Aspergillus flavus NSH9 and molecular characterization of its nucleotide gene sequence (2018), 3 Biotech, 8, 204 .
[Peng 2018] Peng, H.; Li, R.; Li, F.; Zhai, L.; Zhang, X.; Xiao, Y.; Gao, Y. Extensive hydrolysis of raw rice starch by a chimeric alpha-amylase engineered with alpha-amylase (AmyP) and a starch-binding domain from Cryptococcus sp. S-2 (2018), Appl. Microbiol. Biotechnol., 102, 743-750 .
[Bhanja Dey 2015] Bhanja Dey, T.; Banerjee, R. Purification, biochemical characterization and application of alpha-amylase produced by Aspergillus oryzae IFO-30103 (2015), Biocatal. Agricult. Biotechnol., 4, 83-90 .
[Abdulaal 2018] Abdulaal, W.H. Purification and characterization of alpha-amylase from Trichoderma pseudokoningii (2018), BMC Biochem., 19, 4 .
[Dou 2018] Dou, S.; Chi, N.; Zhou, X.; Zhang, Q.; Pang, F.; Xiu, Z. Molecular cloning, expression, and biochemical characterization of a novel cold-active alpha-amylase from Bacillus sp. dsh19-1 (2018), Extremophiles, 22, 739-749 .
[Acer 2016] Acer, O.e.; Bekler, F.M.; Pirinccioglu, H.; Gueven, R.G.; Gueven, K. Purification and characterization of thermostable and detergent-stable alpha-amylase from Anoxybacillus sp. AH1 (2016), Food Technol. Biotechnol., 54, 70-77 .
[Channale 2016] Channale, S.M.; Bhide, A.J.; Yadav, Y.; Kashyap, G.; Pawar, P.K.; Maheshwari, V.L.; Ramasamy, S.; Giri, A.P. Characterization of two coleopteran alpha-amylases and molecular insights into their differential inhibition by synthetic alpha-amylase inhibitor, acarbose (2016), Insect Biochem. Mol. Biol., 74, 1-11 .
[Wu 2018] Wu, X.; Wang, Y.; Tong, B.; Chen, X.; Chen, J. Purification and biochemical characterization of a thermostable and acid-stable alpha-amylase from Bacillus licheniformis B4-423 (2018), Int. J. Biol. Macromol., 109, 329-337 .
[Du 2018] Du, R.; Song, Q.; Zhang, Q.; Zhao, F.; Kim, R.C.; Zhou, Z.; Han, Y. Purification and characterization of novel thermostable and Ca-independent alpha-amylase produced by Bacillus amyloliquefaciens BH072 (2018), Int. J. Biol. Macromol., 115, 1151-1156 .
[Sudan 2018] Sudan, S.K.; Kumar, N.; Kaur, I.; Sahni, G. Production, purification and characterization of raw starch hydrolyzing thermostable acidic alpha-amylase from hot springs, India (2018), Int. J. Biol. Macromol., 117, 831-839 .
[Wang 2019] Wang, Y.C.; Zhao, N.; Ma, J.W.; Liu, J.; Yan, Q.J.; Jiang, Z.Q. High-level expression of a novel alpha-amylase from Thermomyces dupontii in Pichia pastoris and its application in maltose syrup production (2019), Int. J. Biol. Macromol., 127, 683-692 .
[Allala 2019] Allala, F.; Bouacem, K.; Boucherba, N.; Azzouz, Z.; Mechri, S.; Sahnoun, M.; Benallaoua, S.; Hacene, H.; Jaouadi, B.; Bouanane-Darenfed, A. Purification, biochemical, and molecular characterization of a novel extracellular thermostable and alkaline alpha-amylase from Tepidimonas fonticaldi strain HB23 (2019), Int. J. Biol. Macromol., 132, 558-574 .
[Homaei 2016] Homaei, A.; Ghanbarzadeh, M.; Monsef, F. Biochemical features and kinetic properties of alpha-amylases from marine organisms (2016), Int. J. Biol. Macromol., 83, 306-314 .
[Santorelli 2016] Santorelli, M.; Maurelli, L.; Pocsfalvi, G.; Fiume, I.; Squillaci, G.; La Cara, F.; Del Monaco, G.; Morana, A. Isolation and characterisation of a novel alpha-amylase from the extreme haloarchaeon Haloterrigena turkmenica (2016), Int. J. Biol. Macromol., 92, 174-184 .
[Roohi 2018] Roohi, A.; Kuddus, M. Strain improvement studies on Microbacterium foliorum GA2 for production of alpha-amylase in solid state fermentation Biochemical characteristics and wash performance analysis at low temperatures (2018), J. Gen. Appl. Microbiol., 63, 347-354 .
[Parashar 2016] Parashar, D.; Satyanarayana, T. A chimeric alpha-amylase engineered from Bacillus acidicola and Geobacillus thermoleovorans with improved thermostability and catalytic efficiency (2016), J. Ind. Microbiol. Biotechnol., 43, 473-484 .
[Emampour 2015] Emampour, M.; Noghabi, K.; Zahiri, H. Molecular cloning and biochemical characterization of a novel cold-adapted alpha-amylase with multiple extremozyme characteristics (2015), J. Mol. Catal. B, 111, 79-86 .
[Abdullah 2015] Abdullah, R.; Ikram-Ul-Ha, I. Purification and characterisation of alpha-amylase produced by mutant strain of Aspergillus oryzae EMS-18 (2015), Nat. Prod. Res., 29, 710-716 .
[Cruz 2018] Cruz, W.O.; Sinhori, G.G.C.; de Lima, C.A.R.; Pontes, E.G. Biochemical properties of alpha-amylase from midgut of Alphitobius diaperinus (Panzer) (Coleoptera Tenebrionidae) larvae (2018), Neotrop. Entomol., 47, 698-708 .
[Jiang 2016] Jiang, T.; Huang, M.; He, H.; Lu, J.; Zhou, X.; Cai, M.; Zhang, Y. Bioprocess exploration for thermostable alpha-amylase production of a deep-sea thermophile Geobacillus sp. in high-temperature bioreactor (2016), Prep. Biochem. Biotechnol., 46, 620-627 .
[Jiang 2015] Jiang, T.; Cai, M.; Huang, M.; He, H.; Lu, J.; Zhou, X.; Zhang, Y. Characterization of a thermostable raw-starch hydrolyzing alpha-amylase from deep-sea thermophile Geobacillus sp. (2015), Protein Expr. Purif., 114, 15-22 .
[Xu 2018] Xu, Q.; Cao, Y.; Li, X.; Liu, L.; Qin, S.; Wang, Y.; Cao, Y.; Xu, H.; Qiao, D. Purification and characterization of a novel intracellular alpha-amylase with a wide variety of substrates hydrolysis and transglycosylation activity from Paenibacillus sp. SSG-1 (2018), Protein Expr. Purif., 144, 62-70 .
[Liao 2019] Liao, S.M.; Liang, G.; Zhu, J.; Lu, B.; Peng, L.X.; Wang, Q.Y.; Wei, Y.T.; Zhou, G.P.; Huang, R.B. Influence of calcium ions on the thermal characteristics of alpha-amylase from thermophilic Anoxybacillus sp. GXS-BL (2019), Protein Pept. Lett., 26, 148-157 .